Choline Biosynthesis II (SMP0012027, PW012888)

Organism: Arabidopsis thaliana
Category: Metabolite Pathway / Metabolic

Description
Choline is a nitrogen-containing, water-soluble nutrient that is incorporated into the headgroups of membrane phospholipids such as phosphatidylcholine. Two pathways exist for choline biosynthesis whereby serine becomes choline. Both of these pathways take place in the cytosol. This is the second pathway of choline biosynthesis. First, serine decarboxylase (SDC) uses a proton and a pyridoxal 5'-phosphate cofactor to catalyze the conversion of L-serine to ethanolamine, producing carbon dioxide as a byproduct. Second, ethanolamine kinase, localized to the cell membrane (coloured dark green in the image), uses ATP to catalyze the conversion of ethanolamine to O-phosphoethanolamine. Note that this is only the probable ethanolamine kinase in Arabidopsis thaliana and requires further research to confirm its function. Steps 3, 4, and 5 are catalyzed by phosphoethanolamine N-methyltransferase (PEAMT). These three sequential N-methylation steps convert phosphoethanolamine to phosphocholine and utilize S-adenosyl-L-methionine as a methyl donor. The intermediates are as follows: O-Phosphoethanolamine, N-methylethanolamine phosphate, and N-dimethylethanolamine phosphate. Sixth, choline-phosphate cytidylyltransferase (CCT) uses CTP to convert phosphocholine to CDP-choline. Seventh, choline/ethanolaminephosphotransferase (AAPT) uses a 1,2-diacyl-sn-glycerol and either magnesium or manganese ions as cofactors to convert CDP-choline into a phosphatidyl choline, producing CMP and a proton as byproducts. Eighth, phospholipase D uses a calcium cofactor and water to convert a phosphatidylcholine to choline, producing a 1,2-diacyl-sn-glycerol 3-phosphate and a proton as byproducts.

Proteins
choline-phosphate cytidylyltransferase 1 (CCT1, Q9ZV56); choline/ethanolamine kinase (CK1, Q9M9H6); serine decarboxylase (EMB1075, Q9MA74); phosphoethanolamine N-methyltransferase 1 (XPL1, Q9FR44); phospholipase D alpha (PLDALPHA1, Q38882); choline/ethanolaminephosphotransferase 1 (AAPT1, O82567)

Metabolites
1,2-diacyl-sn-glycerol; 1,2-diacyl-sn-glycerol 3-phosphate; Adenosine diphosphate; Adenosine triphosphate; CDP-Choline; Carbon dioxide; Choline; Cytidine monophosphate; Cytidine triphosphate; Ethanolamine; Hydrogen Ion; L-Serine; N-dimethylethanolamine phosphate; N-methylethanolamine phosphate; O-Phosphoethanolamine; Phosphatidylcholine; Phosphorylcholine; Pyrophosphate; S-Adenosylhomocysteine; S-Adenosylmethionine; Water

Steps
1. Hydrogen Ion + L-Serine => Ethanolamine + Carbon dioxide; enzyme: serine decarboxylase (EMB1075); EC 4.1.1.-; in Cytosol
2. Ethanolamine + Adenosine triphosphate => Adenosine diphosphate + Hydrogen Ion + O-Phosphoethanolamine; enzyme: choline/ethanolamine kinase (CK1); EC 2.7.1.82; in Cell Membrane
3. S-Adenosylmethionine + O-Phosphoethanolamine => S-Adenosylhomocysteine + Hydrogen Ion + N-methylethanolamine phosphate; enzyme: phosphoethanolamine N-methyltransferase 1 (XPL1); EC 2.1.1.103; in Cytosol
4. N-methylethanolamine phosphate + S-Adenosylmethionine => N-dimethylethanolamine phosphate + S-Adenosylhomocysteine + Hydrogen Ion; enzyme: phosphoethanolamine N-methyltransferase 1 (XPL1); EC 2.1.1.103; in Cytosol
5. N-dimethylethanolamine phosphate + S-Adenosylmethionine => S-Adenosylhomocysteine + Hydrogen Ion + Phosphorylcholine; enzyme: phosphoethanolamine N-methyltransferase 1 (XPL1); in Cytosol
6. Cytidine triphosphate + Phosphorylcholine => CDP-Choline + Pyrophosphate; enzyme: choline-phosphate cytidylyltransferase 1 (CCT1); EC 2.7.7.15
7. 1,2-diacyl-sn-glycerol + CDP-Choline => Hydrogen Ion + Cytidine monophosphate + Phosphatidylcholine; enzyme: choline/ethanolaminephosphotransferase 1 (AAPT1); EC 2.7.8.2; in Cell Membrane
8. Phosphatidylcholine + Water => Hydrogen Ion + Choline + 1,2-diacyl-sn-glycerol 3-phosphate; enzyme: phospholipase D alpha (PLDALPHA1); EC 3.1.4.4

Linked pathways
Serine Biosynthesis via L-Serine

References
PMID 20650897, PMID 25966764, PMID 19667100, PMID 12784636, PMID 22489147, PMID 11461929, PMID 11130712, PMID 27862469, PMID 14593172, PMID 11115895, PMID 10819329, PMID 10617197